A compound

Properties
* Formula: C20H20O5
* Exact mass: 340.1311
* Mol weight: 340.37

Classification
* Phytochemical compounds > Phenylpropanoids > Lignans > Lignans

This compound is (+)-Galbacin.
KEGG compound C10616

Cross-references
* CAS: 61891-31-4
* PubChem: 12799
* ChEBI: 24
* KNApSAcK: C00002605
* NIKKAJI: J18.205B
